Pathway figure: Proposed model showing the mechanism of combined HDAC and FLT3 inhibition
Paper: IHCH9033, a novel class I HDAC inhibitor, synergizes with FLT3 inhibitor and rescues quizartinib resistance in FLT3-ITD AML via enhancing DNA damage response. Mingyue Yao, et al. Exp Hematol Oncol. 2025;14(NA). PMC11829435, F7
Possible Homo sapiens genes, matched automatically to the figure's text: FLT3, MICE, NOG, ATM, RAD51, WEE1, CD34

Caption: Proposed model showing the mechanism of combined HDAC and FLT3 inhibition. In FLT3-ITD/TKD AML cells, HDACi (IHCH9033) and FLT3i (quizartinib) synergistically inhibit FLT3 and DNA repair pathways, impairing the cellular DNA damage response, triggering cell apoptosis, and resulting in tumor regression in FLT3-ITD/TKD AML xenografts, as well as nearly complete eradication of AML burden in patients-derived xenografts. Created in https://BioRender.com
